SynGO synapse annotation of Drd1
GO-CAM causal activity model. Organism: Rattus norvegicus.
Rationale: Fig.5: "Electron micrographs showing immunoperoxidase labeling for the D1 receptor within the ICMs" - "The D1R was most commonly found within spines (Fig. 5a, b) that typically received asymmetric synaptic inputs from unlabeled terminals. In some instances, D1R-labeled spines were seen to emerge from parent dendrites that were devoid of D1R labeling (Fig. 5c). The D1R was less commonly present within dendrites (Fig. 5d) or axon terminals (Fig. 5e)." - Based on the known transmembrane topology of the protein, the "integral component of ... membrane" term was chosen.. Experimental description: "Eleven adult male Spraque Dawley rats weighing 300-400 g were used in this study."
Gene products: Drd1

Annotated activities:
1. activity of Drd1 [electron microscopy, immunodetection assay: PMID 18340460]
   occurs in: presynaptic membrane (part of amygdala) [PMID 18340460]